EC 1.4.1.1: alanine dehydrogenase (BRENDA) (part 9 of 9)
Reaction: L-alanine + H2O + NAD+ = pyruvate + NH3 + NADH + H+

Cloning:
- AlaDH gene is cloned into a pGEX6p-1 and expressed in Escherichia coli JM109. AlaDH gene is then cloned intoa vector pNZ8148 to generate a vector pNZ8148/ald. The same AlaDH gene is placed downstream of the lactate dehydrogenase (ldh) promoter from Streptococcus thermophilus to generate pNZ273/ldhp/AlaDH. The pNZ8148/AlaDH and pNZ273/ldhp/AlaDH are introduced separately in Lactococcus lactis NZ9000. As a result of over-expressed AlaDH, the production of alanine detected by HPLC in Lactococcus lactis NZ9000 carrying pNZ273/ldhp/ald reaches 52 mg/ml, an approximately 26fold increase compared to the parent strain Lactococcus lactis NZ9000, but not in Lactococcus lactis NZ9000 carrying pNZ8148/ALaDH; Bacillus subtilis [Ye 2009b]
- cloned and expressed in Escherichia coli; Geobacillus stearothermophilus, Lysinibacillus sphaericus [Sakamoto 1990, Kuroda 1990]
- expressed in Escherichia coli BL21(DE3) cells; Mycobacterium tuberculosis [Agren 2008]
- expressed in Escherichia coli strain TBLA-1, an H+-ATPase- and lactate dehydrogenase-defective mutant of Escherichia coli derived from the pyruvate producing K-12 strain W1485lip2; Geobacillus stearothermophilus [Wada 2007]
- expressed in Escherichia coli strain W (ATCC 9637); Geobacillus stearothermophilus [Zhang 2007]
- expression in Escherichia coli; Shewanella sp., Carnobacterium sp., Archaeoglobus fulgidus, Alkalihalophilus pseudofirmus, Bacillus subtilis [Galkin 1999, Schröder 2004, Wen 2013, Lerchner 2016]
- expression in Escherichia coli JM109; Klebsiella aerogenes [Chowdhury 1998]
- expression in Escherichia coli TG1 with a vector plasmid, pUC118; Vibrio proteolyticus [Kato 2003]
- expression of N-terminally GFP-fused enzyme in Anabaena sp. strain CSR30; Anabaena sp. [Pernil 2010]
- gene AlaDH, DNA and amino acid sequence determination and analysis, recombinant expression of His6-tagged enzyme in Escherichia coli strain BL21(DE3); Amycolatopsis sulphurea [Aktas 2021]
- gene ald, DNA and amino acid sequence determination and analysis, sequence comparisons, recombinant expression of His-tagged wild-type and mutant enzymes in Escherichia coli strain BL21(DE3); Alkalihalophilus pseudofirmus [He 2018]
- gene ald, expression of N-terminally His6-tagged enzyme in Escherichia coli strain BL21(DE3); Priestia megaterium [Lu 2013]
- gene ald, functional heterologous expression in Escherichia coli strain JM109, as GST-tagged protein, and in Lactococcus lactis strain NZ9000; Bacillus subtilis [Ye 2009a]
- gene ald, genetic organization of the aldR-ald loci and their flanking genes; Mycobacterium tuberculosis, Mycobacterium marinum, Mycolicibacterium smegmatis [Jeong 2019]
- gene ald, phylogenetic tree, recombinant expression of His-tagged isozyme HAADH1 in Escherichia coli strain BL21(DE3); Helicobacter aurati [Hu 2020]
- gene ald, quantitative and qualitative RT-PCR enzyme expression analysis; Mycolicibacterium smegmatis [Jeong 2018]
- gene ald, quantitative real-time PCR expression analysis, expression in Escherichia coli strain ER2566; Mycobacterium tuberculosis [Giffin 2012]
- gene ApalaDH, DNA and amino acid sequence determination and analysis, sequence comparisons, phylogenetic analysis and tree, recombinant expression of His-tagged enzyme in Escherichia coli strain BL21, subcloning in Escherichia coli strain DH5alpha; Aphanothece halophytica [BRENDA reference 762684]
- gene CQA66_00465, phylogenetic tree, recombinant expression of His-tagged isozyme HAADH2 in Escherichia coli strain BL21(DE3); Helicobacter aurati [Hu 2020]
- gene SCO1773, recombinant expression of N-terminally His-tagged enzyme in Escherichia coli; Streptomyces coelicolor [Van Wieren 2019]
- host vector system for high-level expression in Escherichia coli; Mycobacterium tuberculosis [Hutter 1998]
- into vector pJEX58, resulting plasmid pGS3 expressed in Mycobacterium bovis BCG Pasteur; Mycobacterium tuberculosis [Scandurra 2006]
- overexpression in Escherichia coli; Shewanella sp. [Irwin 2003]

Purification:
- gene cloned and expressed in Escherichia coli; Geobacillus stearothermophilus [Sakamoto 1990]
- native enzyme; Thielaviopsis paradoxa [Al-Onazi 2011]
- Ni-NTA resin column chromatography; Mycobacterium tuberculosis [Agren 2008]
- partial; Cunninghamella elegans, Bacillus cereus, Halobacterium salinarum [El-Awamry 1989, Muresan 1983, Kim 1977]
- recombinant enzyme; Lysinibacillus sphaericus, Mycobacterium tuberculosis, Thermus caldophilus [Kuroda 1990, Hutter 1998, Bae 2003]
- recombinant GST-tagged enzyme from Escherichia coli strain JM109 by glutathione affinity chrmatography; Bacillus subtilis [Ye 2009a]
- recombinant His-tagged enzyme from Escherichia coli by nickel affinity chromatography and dialysis; Streptomyces coelicolor [Van Wieren 2019]
- recombinant His-tagged enzyme from Escherichia coli strain BL21 by nickel affinity chromatography; Aphanothece halophytica [BRENDA reference 762684]
- recombinant His-tagged enzyme from Escherichia coli strain ER2566 by nickel affinity chromatography, native enzyme by anion exchange and hydrophobic interaction chromatography, followed by ultrafiltration; Mycobacterium tuberculosis [Giffin 2012]
- recombinant His-tagged isozyme HAADH1 from Escherichia coli strain BL21(DE3) by nickel affinity chromatography; Helicobacter aurati [Hu 2020]
- recombinant His-tagged isozyme HAADH2 from Escherichia coli strain BL21(DE3) by nickel affinity chromatography; Helicobacter aurati [Hu 2020]
- recombinant His-tagged wild-type and mutant enzymes from Escherichia coli strain BL21(DE3) by nickel affinity chromatography and gel filtration; Alkalihalophilus pseudofirmus [He 2018]
- recombinant His6-tagged enzyme from Escherichia coli strain BL21(DE3) by nickel affinity chromatography; Amycolatopsis sulphurea [Aktas 2021]
- recombinant His6-tagged enzyme from Escherichia coli strain BL21(DE3) by nickel affinity chromatography and gel filtration; Priestia megaterium [Lu 2013]
- the GST-AlaDH fusion protein is released by cleaving with PreScission protease; Bacillus subtilis [Ye 2009b]
- using affinity chromatography; Mycobacterium tuberculosis [Tripathi 2008]

Renaturation:
- partial renaturation of the enzyme denatured by 6 M urea is linked to a corresponding reappearance of alpha-helix and of beta-structure; Halobacterium salinarum [Keradjopoulos 1980]
- the ability of denatured immobilized subunits to pick up subunits from solution proves their capacity to fold back to the native conformation after urea treatment; Bacillus cereus [Porumb 1987]

Application:
- alanine dehydrogenase activity is necessary for an adequate cellular response to nitrogen starvation, is required for efficient degradation of phycobilisomes only during nitrogen starvation; Synechococcus elongatus [Lahmi 2006]
- analysis (an enzymatic assay system to eliminate or measure D-Ala, which is reported to affect the taste of seafoods or sake, is constructed using alanine racemase (L-AlaR from Synechocystis sp. PCC6803) and L-alanine dehydrogenase (L-AlaDH from Phormidium lapideum). Using the assay system, the D-Ala contents of 7 crustaceans, i. e. mosa shrimp (Argis lar, Mosaebi), spiny lebbeid (Lebbeus groenlandicus, Oniebi), deepwater prawn (Pandalus eous,Amaebi), flathead lobster (Ibacus ciliates, Uchiwaebi), snow crab (Chionoecetes opilio, Zuwaigani), red snow crab (Chionoecetes japonicus, Benizuwaigani), and horsehair crab (Erimacrus isenbeckii, Kegani), are determined); Phormidium lapideum [Ashida 2021]
- analysis (determination of L-Ala); Bacillus subtilis [Williamson 1974]
- biotechnology (heterologous expression of the Bacillus subtilis AlaDH in Lactococcus lactis using the promoter of lactate dehydrogenase from Streptococcus thermophilus leads to a better alanine production in the recombinant strain); Bacillus subtilis [Ye 2009b]
- medicine (L-alanine catabolism can be conferred on Mycobacterium bovis BCG by introduction of the gene encoding Ald of Mycobacterium tuberculosis, restoration of Ald activity does not change the in vivo growth of BCG in macrophages or mice, and protection against aerosol Mycobacterium tuberculosis infection is not altered by addition of the gene encoding Ald to the BCG vaccine); Mycobacterium tuberculosis [Scandurra 2006]
- medicine (an Ald-specific inhibitor and respiration inhibitory antitubercular drugs, such as Q203 and BDQ, are likely to enable more efficient therapies for tuberculosis); Mycolicibacterium smegmatis [Jeong 2019]
- medicine (plausible application of Ald inhibitors for treatment of tuberculosis. An Ald-specific inhibitor and respiration inhibitory antitubercular drugs, such as Q203 and BDQ, are likely to enable more efficient therapies for tuberculosis); Mycobacterium tuberculosis [Jeong 2019]
- nutrition (Lactococcus lactis strain NZ9000 expressing the enzyme from Bacillus subtilis can be used in imporvement of dairy fermentation for developing healthy yogurts with sweet taste or other fermented dairy foods); Bacillus subtilis [Ye 2009a]
- synthesis (alterating of cofactor specificity from NADH to NADPH via protein engineering for application as a regenerating enzyme in coupled reactions with NADPH-dependent alcohol dehydrogenases. Mutant D196A/L197R can be applied in a coupled oxidation/transamination reaction of the dicyclic dialcohol isosorbide to its diamines, catalyzed by Ralstonia sp. alcohol dehydrogenase and Paracoccus denitrificans omega-aminotransferase, allowing recycling of NADP+ and L-Ala. Recycling factors of 33 for NADP+ and 13 for L-Ala are observed); Bacillus subtilis [Lerchner 2016]
- synthesis (batch synthesis of L-Ala at room temperature via reductive amination of pyruvate); Archaeoglobus fulgidus [Vadas 2002]
- synthesis (continuous production of 3-fluoro-L-alanine with alanine dehydrogenase); Lysinibacillus sphaericus [Ohshima 1989]
- synthesis (the enzyme can be used as heterogeneous biocatalyst for reductive aminations of 2-oxoacids); Bacillus subtilis [da Silva 2017]
- synthesis (the enzyme from Amycolatopsis sulphurea has the ability to produce valuable molecules for various industrial purposes and represents a potential biocatalyst for biotechnological applications); Amycolatopsis sulphurea [Aktas 2021]

Names used:
- ADH; Geobacillus stearothermophilus, Helicobacter aurati [Wada 2007, Hu 2020]
- AF1665 (locus name); Archaeoglobus fulgidus [Gallagher 2004]
- ALADH; Archaeoglobus fulgidus, Shewanella sp., Bacillus subtilis, Thielaviopsis paradoxa, Amycolatopsis sulphurea [Smith 2003, Irwin 2003, Schröder 2004, Gallagher 2004, Forde 2005, Baysal 2007, Ye 2009a, Ye 2009b, Al-Onazi 2011, Aktas 2021]
- alanine dehydrogenase; Ruegeria pomeroyi, Bacillus subtilis, Mycobacterium tuberculosis [Gorzynska 2006, Ye 2009b, Tripathi 2008]
- alanine oxidative deaminase; Aphanothece halophytica [BRENDA reference 762684]
- ALD; Mycobacterium tuberculosis, Geobacillus stearothermophilus, Ruegeria pomeroyi, Anabaena sp., Aphanothece halophytica, Phormidium lapideum, Alkalihalophilus pseudofirmus, Helicobacter aurati, Mycobacterium marinum, Mycolicibacterium smegmatis, Mycobacterium sp. HE5, Streptomyces coelicolor [Scandurra 2006, Zhang 2007, Gorzynska 2006, Tripathi 2008, Pernil 2010, Giffin 2012, BRENDA reference 762684, Ashida 2021, He 2018, Hu 2020, Jeong 2019, Van Wieren 2019]
- AldA; Rhizobium leguminosarum [Lodwig 2004]
- ApalaDH; Aphanothece halophytica [BRENDA reference 762684]
- AsAlaDH; Amycolatopsis sulphurea [Aktas 2021]
- CQA66_00465; Helicobacter aurati [Hu 2020]
- glyoxylate reductive aminase; Aphanothece halophytica [BRENDA reference 762684]
- GxrA; Aphanothece halophytica [BRENDA reference 762684]
- HAADH1; Helicobacter aurati [Hu 2020]
- HAADH2; Helicobacter aurati [Hu 2020]
- L-Ala dehydrogenase; Archaeoglobus fulgidus [Gallagher 2004]
- L-AlaDH; Mycobacterium tuberculosis, Priestia megaterium, Phormidium lapideum, Bacillus subtilis [Agren 2008, Lu 2013, Ashida 2021, da Silva 2017]
- L-AlaDH-Bs; Bacillus subtilis [da Silva 2017]
- L-alanine dehydrogenase; Mycobacterium tuberculosis, Thielaviopsis paradoxa, Phormidium lapideum, Alkalihalophilus pseudofirmus, Streptomyces coelicolor, Bacillus subtilis [Scandurra 2006, Al-Onazi 2011, Ashida 2021, He 2018, Van Wieren 2019, da Silva 2017]
- MtbALD; Mycobacterium tuberculosis [Tripathi 2008]
- NAD(H)-dependent L-alanine dehydrogenase; Mycobacterium tuberculosis, Mycobacterium marinum, Mycolicibacterium smegmatis, Mycobacterium sp. HE5 [Jeong 2019]
- NAD+ dependent amino acid dehydrogenase; Mycobacterium tuberculosis [Scandurra 2006]
- NAD+-dependent alanine dehydrogenase; Bacillus subtilis [Forde 2005]
- OF4Ald; Alkalihalophilus pseudofirmus [He 2018]
- PlaAlaDH; Phormidium lapideum [Ashida 2004]
- PvRA; Aphanothece halophytica [BRENDA reference 762684]
- pyruvate reductive aminase; Aphanothece halophytica [BRENDA reference 762684]
- Rv2780; Mycobacterium tuberculosis [Tripathi 2008, Reshma 2016]
- ScALD; Streptomyces coelicolor [Van Wieren 2019]
- SCO1773; Streptomyces coelicolor [Van Wieren 2019]
- SheAlaDH; Shewanella sp. [Ashida 2004]

pH Optimum:
- 7.5 assay at; Geobacillus stearothermophilus [Nakane 2010]

References:
[Sakamoto 1990] Sakamoto, Y.; Nagata, S.; Esaki, N.; Tanaka, H.; Soda, K. Gene cloning, purification and characterization of thermostable alanine dehydrogenase of bacillus stearothermophilus (1990), J. Ferment. Bioeng., 69, 154-158.
[El-Awamry 1989] El-Awamry, Z.A.; El-Rahmany, T.A. Partial purification and properties of Cunninghamella elegans L-alanine dehydrogenase (1989), Zentralbl. Mikrobiol., 144, 231-240.
[Kuroda 1990] Kuroda, S.; Tanizawa, K.; Sakamoto, Y.; Tanaka, H.; Soda, K. Alanine dehydrogenases from two Bacillus species with distinct thermostabilities: molecular cloning, DNA and protein sequence determination, and structural comparison with other NAD(P)(+)-dependent dehydrogenases (1990), Biochemistry, 29, 1009-1015.
[Ohshima 1989] Ohshima, T.; Wandrey, C.; Conrad, D. Continous production of 3-fluoro-L-alanine dehydrogenase (1989), Biotechnol. Bioeng., 34, 394-397.
[Porumb 1987] Porumb, H.; Vancea, D.; Muresan, L.; Presecan, E.; Lascu, I.; Petrescu, I.; Porumb, T.; Pop, R.; Barzu, O. Structural and catalytic properties of L-alanine dehydrogenase from Bacillus cereus (1987), J. Biol. Chem., 262, 4610-4615.
[Muresan 1983] Muresan, L.; Vancea, D.; Presecan, E.; Porumb, H.; Lascu, I.; Oarga, M.; Matinca, D.; Abrudan, I.; Barzu, O. Catalytic properties of Sepharose-bound L-alanine dehydrogenase from Bacillus cereus (1983), Biochim. Biophys. Acta, 742, 617-622.
[Keradjopoulos 1980] Keradjopoulos, D.; Holldorf, A.W. Salt-dependent conformational changes of alanine dehydrogenase from Halobacterium salinarium (1980), FEBS Lett., 112, 183-185.
[Kim 1977] Kim, E.K.; Fitt, P.S. Partial purification and properties of Halobacterium cutirubrum L-alanine dehydrogenase (1977), Biochem. J., 161, 313-320.
[Hutter 1998] Hutter, B.; Singh, M. Host vector system for high-level expression and purification of recombinant, enzymically active alanine dehydrogenase of Mycobacterium tuberculosis (1998), Gene, 212, 21-29.
[Williamson 1974] Williamson, D.H. L-Alanin (1974), Methods Enzym. Anal. , 3rd Ed. (Bergmeyer, H. U. , ed. ), 2, 1724-1727.
[Vadas 2002] Vadas, A.J.; Schroder, I.; Monbouquette, H.G. Room-temperature synthesis of L-alanine using the alanine dehydrogenase of the hyperthermophilic archaeon archaeoglobusfulgidus (2002), Biotechnol. Prog., 18, 909-911.
[Galkin 1999] Galkin, A.; Kulakova, L.; Ashida, H.; Sawa, Y.; Esaki, N. Cold-adapted alanine dehydrogenases from two antarctic bacterial strains: gene cloning, protein characterization, and comparison with mesophilic and thermophilic counterparts (1999), Appl. Environ. Microbiol., 65, 4014-4020.
[Chowdhury 1998] Chowdhury, E.K.; Saitoh, T.; Nagata, S.; Ashiuchi, M.; Misono, H. Alanine dehydrogenase from Enterobacter aerogenes: purification, characterization, and primary structure (1998), Biosci. Biotechnol. Biochem., 62, 2357-2363.
[Smith 2003] Smith, N.; Mayhew, M.; Robinson, H.; Heroux, A.; Charlton, D.; Holden, M.J.; Gallagher, D.T. Crystallization and phasing of alanine dehydrogenase from Archaeoglobus fulgidus (2003), Acta Crystallogr. Sect. D, 59, 2328-2331.
[Irwin 2003] Irwin, J.A.; Lynch, S.V.; Coughlan, S.; Baker, P.J.; Gudmundsson, H.M.; Alfredsson, G.A.; Rice, D.W.; Engel, P.C. Alanine dehydrogenase from the psychrophilic bacterium strain PA-43: overexpression, molecular characterization, and sequence analysis (2003), Extremophiles, 7, 135-143.
[Schröder 2004] Schröder, I.; Vadas, A.; Johnson, E.; Lim, S.; Monbouquette, H.G. A novel archaeal alanine dehydrogenase homologous to ornithine cyclodeaminase and mu-crystallin (2004), J. Bacteriol., 186, 7680-7689.
[Lodwig 2004] Lodwig, E.; Kumar, S.; Allaway, D.; Bourdes, A.; Prell, J.; Priefer, U.; Poole, P. Regulation of L-alanine dehydrogenase in Rhizobium leguminosarum bv. viciae and its role in pea nodules (2004), J. Bacteriol., 186, 842-849.
[Bae 2003] Bae, J.D.; Cho, Y.J.; Kim, D.I.; Lee, D.S.; Shin, H.J. Purification and biochemical characterization of recombinant alanine dehydrogenase from Thermus caldophilus GK24 (2003), J. Microbiol. Biotechnol., 13, 628-631.
[Gallagher 2004] Gallagher, D.T.; Monbouquette, H.G.; Schroder, I.; Robinson, H.; Holden, M.J.; Smith, N.N. Structure of alanine dehydrogenase from Archaeoglobus: active site analysis and relation to bacterial cyclodeaminases and mammalian mu crystallin (2004), J. Mol. Biol., 342, 119-130.
[Kato 2003] Kato, S.i.; Ohshima, T.; Galkin, A.; Kulakova, L.; Yoshimura, T.; Esaki, N. Purification and characterization of alanine dehydrogenase from a marine bacterium,Vibrio proteolyticus (2003), J. Mol. Catal. B, 23, 373-378.
[Ashida 2004] Ashida, H.; Galkin, A.; Kulakova, L.; Sawa, Y.; Nakajima, N.; Esaki, N. Conversion of cofactor specificities of alanine dehydrogenases by site-directed mutagenesis (2004), J. Mol. Catal. B, 30, 173-176.
[Forde 2005] Forde, J.; Oakey, L.; Jennings, L.; Mulcahy, P. Fundamental differences in bioaffinity of amino acid dehydrogenases for N6- and S6-linked immobilized cofactors using kinetic-based enzyme-capture strategies (2005), Anal. Biochem., 338, 102-112.
[Lahmi 2006] Lahmi, R.; Sendersky, E.; Perelman, A.; Hagemann, M.; Forchhammer, K.; Schwarz, R. Alanine dehydrogenase activity is required for adequate progression of phycobilisome degradation during nitrogen starvation in Synechococcus elongatus PCC 7942 (2006), J. Bacteriol., 188, 5258-5265.
[Scandurra 2006] Scandurra, G.M.; Ryan, A.A.; Pinto, R.; Britton, W.J.; Triccas, J.A. Contribution of L-alanine dehydrogenase to in vivo persistence and protective efficacy of the BCG vaccine (2006), Microbiol. Immunol., 50, 805-810.
[Wada 2007] Wada, M.; Narita, K.; Yokota, A. Alanine production in an H+-ATPase- and lactate dehydrogenase-defective mutant of Escherichia coli expressing alanine dehydrogenase (2007), Appl. Microbiol. Biotechnol., 76, 819-825.
[Zhang 2007] Zhang, X.; Jantama, K.; Moore, J.C.; Shanmugam, K.T.; Ingram, L.O. Production of L-alanine by metabolically engineered Escherichia coli (2007), Appl. Microbiol. Biotechnol., 77, 355-366.
[Baysal 2007] Baysal, S.H.; Uslan, A.H.; Pala, H.H.; Tuncoku, O. Encapsulation of PEG-urease/PEG-AlaDH within sheep erythrocytes and determination of the systems activity in lowering blood levels of urea in animal models (2007), Artif. Cells Blood Substit. Immobil. Biotechnol., 35, 391-403.
[Agren 2008] Agren, D.; Stehr, M.; Berthold, C.L.; Kapoor, S.; Oehlmann, W.; Singh, M.; Schneider, G. Three-dimensional structures of apo- and holo-L-alanine dehydrogenase from Mycobacterium tuberculosis reveal conformational changes upon coenzyme binding (2008), J. Mol. Biol., 377, 1161-1173.
[Gorzynska 2006] Gorzynska, A.K.; Denger, K.; Cook, A.M.; Smits, T.H. Inducible transcription of genes involved in taurine uptake and dissimilation by Silicibacter pomeroyi DSS-3T (2006), Arch. Microbiol., 185, 402-406.
[Ye 2009a] Ye, W.; Huo, G.; Chen, J.; Liu, F.; Yin, J.; Yang, L.; Ma, X. Heterologous expression of the Bacillus subtilis (natto) alanine dehydrogenase in Escherichia coli and Lactococcus lactis (2009), Microbiol. Res., 165, 268-275.
[Ye 2009b] Ye, W.; Huo, G.; Chen, J.; Liu, F.; Yin, J.; Yang, L.; Ma, X. Heterologous expression of the Bacillus subtilis (natto) alanine dehydrogenase in Escherichia coli and Lactococcus lactis (2009), Microbiol. Res., 165, 268-775.
[Tripathi 2008] Tripathi, S.; Ramachandran, R. Crystal structures of the Mycobacterium tuberculosis secretory antigen alanine dehydrogenase (Rv2780) in apo and ternary complex forms captures "open" and "closed" enzyme conformations (2008), Proteins Struct. Funct. Genet., 72, 1089-1095.
[Nakane 2010] Nakane, K.; Suye, S.; Ueno, T.; Ohno, Y.; Ishikawa, T.; Ogihara, T.; Ogata, N. Coimmobilization of malic enzyme and alanine dehydrogenase on organic-inorganic hybrid gel fibers and the production of L-alanine from malic acid using the fibers with coenzyme regeneration (2010), J. Appl. Polym. Sci., 116, 2901-2905.
[Pernil 2010] Pernil, R.; Herrero, A.; Flores, E. Catabolic function of compartmentalized alanine dehydrogenase in the heterocyst-forming cyanobacterium Anabaena sp. strain PCC 7120 (2010), J. Bacteriol., 192, 5165-5172.
[Lu 2013] Lu, X.; Yi, Q.; Zhang, G.; Zhu, X.; Zhou, H.; Dong, H. Crystallization and preliminary X-ray analysis of an alanine dehydrogenase from Bacillus megaterium WSH-002 (2013), Acta Crystallogr. Sect. F, 69, 934-936.
[Al-Onazi 2011] Al-Onazi, M.; Al-Dahain, S.; El-Ansary, A.; Marraiki, N. Isolation and characterization of Thielaviopsis paradoxa L-alanine dehydrogenase (2011), Asian J. Appl. Sci., 4, 702-711.
[Giffin 2012] Giffin, M.M.; Modesti, L.; Raab, R.W.; Wayne, L.G.; Sohaskey, C.D. ald of Mycobacterium tuberculosis encodes both the alanine dehydrogenase and the putative glycine dehydrogenase (2012), J. Bacteriol., 194, 1045-1054.
[Wen 2013] Wen, J.; Li, Z.; He, G.; Xu, S.; Zhao, B.; Zhu, X.; Dong, H.; Ju, J. Crystallization and preliminary X-ray study of alanine dehydrogenase from Bacillus pseudofirmus OF4 (2013), Acta Crystallogr. Sect. F, 69, 1227-1230 .
[Reshma 2016] Reshma, R.S.; Saxena, S.; Bobesh, K.A.; Jeankumar, V.U.; Gunda, S.; Yogeeswari, P.; Sriram, D. Design and development of new class of Mycobacterium tuberculosis L-alanine dehydrogenase inhibitors (2016), Bioorg. Med. Chem., 24, 4499-4508 .
[Lerchner 2016] Lerchner, A.; Jarasch, A.; Skerra, A. Engineering of alanine dehydrogenase from Bacillus subtilis for novel cofactor specificity (2016), Biotechnol. Appl. Biochem., 63, 616-624 .
[BRENDA reference 762684] BRENDA reference 762684 
[Ashida 2021] Ashida, H.; Sawa, Y.; Yoshimura, T. Enzymatic determination of D-alanine with L-alanine dehydrogenase and alanine racemase (2021), Biosci. Biotechnol. Biochem., 85, 2221-2223 .
[He 2018] He, G.; Xu, S.; Wang, S.; Zhang, Q.; Liu, D.; Chen, Y.; Ju, J.; Zhao, B. A conserved residue of L-alanine dehydrogenase from Bacillus pseudofirmus, Lys-73, participates in the catalytic reaction through hydrogen bonding (2018), Enzyme Microb. Technol., 110, 61-68 .
[Hu 2020] Hu, X.; Bai, Y.; Fan, T.P.; Zheng, X.; Cai, Y. A novel type alanine dehydrogenase from Helicobacter aurati molecular characterization and application (2020), Int. J. Biol. Macromol., 161, 636-642 .
[Jeong 2018] Jeong, J.A.; Park, S.W.; Yoon, D.; Kim, S.; Kang, H.Y.; Oh, J.I. Roles of alanine dehydrogenase and induction of its gene in Mycobacterium smegmatis under respiration-inhibitory conditions (2018), J. Bacteriol., 200, e00152-18 .
[Jeong 2019] Jeong, J.A.; Oh, J.I. Alanine dehydrogenases in mycobacteria (2019), J. Microbiol., 57, 81-92 .
[Van Wieren 2019] Van Wieren, A.; Cook, R.; Majumdar, S. Characterization of alanine dehydrogenase and its effect on Streptomyces coelicolorA3(2) development in liquid culture (2019), J. Mol. Microbiol. Biotechnol., 29, 57-65 .
[da Silva 2017] da Silva, E.; Gomez-Vallejo, V.; Llop, J.; Lopez-Gallego, F. Structural, kinetic and operational characterization of an immobilized L-aminoacid dehydrogenase (2017), Process Biochem., 57, 80-86 .
[Aktas 2021] Aktas, F. Heterologous expression and partial characterization of a new alanine dehydrogenase from Amycolatopsis sulphurea (2021), Protein J., 40, 342-347 .